# beta-Alanine <=> Quinolinate
KEGG reaction R00915

## Equation
beta-Alanine <=> Quinolinate

## Compounds
* beta-Alanine (C00099, C3H7NO2)
* Quinolinate (C03722, C7H5NO4)

## Comment
* unclear reaction
